Pathway: 1,4-dihydroxy-2-naphthoate biosynthesis
Organism: Haloarcula marismortui (strain ATCC 43049 / DSM 3752 / JCM 8966 / VKM B-1809) (Halobacterium marismortui)

Class: Quinol/quinone metabolism

Sub-pathway: 1,4-dihydroxy-2-naphthoate from chorismate
Step 2 of 7: 2-succinyl-5-enolpyruvyl-6-hydroxy-3-cyclohexene-1-carboxylate synthase, gene menD (rrnAC0838), UniProt Q5V3T2, EC 2.2.1.9
  isochorismate + 2-oxoglutarate + H(+) = 5-enolpyruvoyl-6-hydroxy-2-succinyl-cyclohex-3-ene-1-carboxylate + CO2 [RHEA:25593]
  Cofactors: Mg(2+), Mn(2+), thiamine diphosphate
  Function: Catalyzes the thiamine diphosphate-dependent decarboxylation of 2-oxoglutarate and the subsequent addition of the resulting succinic semialdehyde-thiamine pyrophosphate anion to isochorismate to yield 2-succinyl-5-enolpyruvyl-6-hydroxy-3-cyclohexene-1-carboxylate (SEPHCHC).
  Evidence for the pathway: by sequence model
